Azatadine H1-Antihistamine Action
Source: PathBank, through Pathway Commons. Organism: Homo sapiens.
Pathway Commons derived these pairs by rule from the database's reactions. Any PMIDs belong to those reactions, and may not test the pair.

Network:
histamine affects HRH1 [PMID 2419744, 11238657, 12147327, 16354729, 18360087, 23333628].
1-phosphatidyl-1D-myo-inositol 4,5-bisphosphate is consumed under control of PLCB1 [PMID 11672421, 11752597, 15219998, 15343367, 17376402].
1-phosphatidyl-1D-myo-inositol 4,5-bisphosphate is used to produce 1D-myo-inositol 1,4,5-trisphosphate [PMID 7486687, 10579907, 11399424, 11672421, 11752597, 13678960 and 5 more]; 1,2-diacyl-sn-glycerol.
PLCB1 controls production of 1D-myo-inositol 1,4,5-trisphosphate [PMID 1319997, 1328213, 1708307, 2558572, 3144974, 7683662 and 35 more]; 1,2-diacyl-sn-glycerol [PMID 1333955, 1374290, 1376928, 1599430, 1644792, 1705565 and 20 more].
ITPR1 controls transport of the chemical calcium(2+) [PMID 1693919, 11413485, 12471263, 15545263, 16920709, 17429043 and 5 more].
Found in complexes with one another: GNAQ, GNB1, GNG2, HRH1 [PMID 7972043, 9238069, 10518015, 15004227, 15782186, 16099817 and 3 more].
GNAQ interacts with PLCB1 [PMID 11753430, 12193606, 16754659].
NFKB1 interacts with PRKCB.

Genes (8): GNAQ, GNB1, GNG2, HRH1, ITPR1, NFKB1, PLCB1, PRKCB
Small molecules (5): 1,2-diacyl-sn-glycerol; 1-phosphatidyl-1D-myo-inositol 4,5-bisphosphate; 1D-myo-inositol 1,4,5-trisphosphate; calcium(2+); histamine